microRNA: hsa-miR-455-5p
Species: Homo sapiens
Database: DIANA-TarBase

Experimentally supported targets (24):
- ADD3 (adducin 3)
- CAPZB (capping actin protein of muscle Z-line subunit beta)
- ERH (ERH mRNA splicing and mitosis factor)
- FYRD1 (FYRN and FYRC domains INO80 complex interactor 1)
- GMFB (glia maturation factor beta)
- GPX4 (glutathione peroxidase 4)
- HUWE1 (HECT, UBA and WWE domain containing E3 ubiquitin protein ligase 1)
- IL21R (interleukin 21 receptor)
- KIAA0040 (KIAA0040)
- KPNA6 (karyopherin subunit alpha 6)
- LCOR (ligand dependent nuclear receptor corepressor)
- LCORL (ligand dependent nuclear receptor corepressor like)
- MYLIP (myosin regulatory light chain interacting protein)
- NEDD9 (neural precursor cell expressed, developmentally down-regulated 9)
- PMAIP1 (phorbol-12-myristate-13-acetate-induced protein 1)
- PPP1R12A (protein phosphatase 1 regulatory subunit 12A)
- RAB14 (RAB14, member RAS oncogene family)
- RAD54B (RAD54 homolog B)
- SERBP1 (SERPINE1 mRNA binding protein 1)
- SLC2A13 (solute carrier family 2 member 13)
- SOCS3 (suppressor of cytokine signaling 3)
- UHMK1 (U2AF homology motif kinase 1)
- ZBTB34 (zinc finger and BTB domain containing 34)
- ZNF772 (zinc finger protein 772)
